Regulation of cardiac hypertrophy by AKAP complexes
A-kinase anchoring proteins: scaffolding proteins in the heart. Dario Diviani, et al. Am J Physiol Heart Circ Physiol. 2011 Nov;301(5):H1742-H1753. PMC3213966, Fig. 3

Regulation of cardiac hypertrophy by AKAP complexes. A: mAKAP assembles a multienzyme signaling complex at the outer nuclear membrane containing AC5, PKA, PDE4D3, PP2A, RyR2, calcineurin Aβ (CaNAβ), nuclear factor of activated T cells 3 (NFATc3), exchange protein activated by cAMP 1 (Epac1), and ERK5. Activation of AC5 by β-adrenergic stimulation generates cAMP, which in turn activates anchored PKA at submicromolar concentrations. In a negative feedback loop, activated PKA phosphorylates PDE4D3, leading to its activation and increased cAMP degradation, and AC5, leading to its inactivation and decreased cAMP synthesis. Anchored PKA also regulates the activity of PP2A, which promotes PDE4D3 dephosphorylation, and RyR2, which enhances Ca2+ mobilization from intracellular stores. This is proposed to induce the activation of CaNAβ, which, in turn, dephosphorylates and activates NFATc3 to promote hypertrophic gene transcription. Very high concentrations of cAMP (in μM) also stimulate Epac1. This in turn activates the GTPase Ras-related protein 1 (Rap1), which exerts an inhibitory effect on the MEK5-ERK5 pathway. In the absence of very high local cAMP, Epac1 is inactivated and the hypertrophic ERK5 pathway de-repressed. Stimulation of endothelin-1 receptors (ET1Rs) activates mAKAPβ-bound PLCε, which, in turn, promotes cardiomyocyte hypertrophy via a signaling pathway that remains to be elucidated. B: activated α1-ARs and ET1Rs stimulate the Rho-guanine nucleotide exchange factor (GEF) activity of AKAP-lymphoid blast crisis (AKAP-Lbc) through Gα12. GTP-bound RhoA is released from the AKAP-Lbc complex and promotes cardiomyocyte hypertrophy via a signaling pathway that remains to be elucidated. Activation AKAP-Lbc-anchored PKA promotes the phosphorylation of the anchoring protein on serine-1565. This induces the recruitment of 14-3-3, which inhibits the Rho-GEF activity of AKAP-Lbc. AKAP-Lbc also recruits PKCη and PKD. Upon stimulation by the Gαq-phospholipase C pathway by α1-ARs and ET1Rs, PKCη becomes activated and phosphorylates PKD. Active PKD phosphorylates histone deacetylase 5 (HDAC5), causing its export form the nucleus. This favors myocyte-specific enhancer-binding factor 2 (MEF2)-dependent hypertrophic gene transcription. LIF-R, leukemia inhibitor factor receptor; IP3, inositol trisphosphate 1,4,5-trisphosphate.

Automatic matches of the figure's words to Homo sapiens gene names (unchecked): NFATC3, RHO, HDAC5, RYR2
